Regulated entity: G1/S_transition
Type: phenotype
Organism: Homo sapiens
Identifier: SIGNOR-PH50

Curated causal relations that act on it:
CCNA1 (Cyclin-A1) up-regulates G1/S_transition (phenotype) (indirect).
  Evidence (PMID 15829981): Cyclin A1 contributes to G1 to S cell cycle progression in somatic cells. Cyclin A1 overexpression enhances S phase entry consistent with an oncogenic function. Finally, cyclin A1 might be a therapeutic target since its silencing inhibited leukemia cell growth.

CyclinE/CDK2 (complex: CCNE2, CDK2) up-regulates G1/S_transition (phenotype) (indirect).
  Evidence (PMID 21524151; Homo sapiens): In its hypophosphorylated state, pRb binds transcription factors of the E2F family which are required for cell cycle progression. As the level of CyclinD/Cdk4/6 complexes increases, pRb becomes phosphorylated and progression through G1 occurs. At a critical level of phosphorylation, E2F is released from pRb. This activates the transcription of CyclinE which complexes with Cdk2 to fully release pRb repression by further phosphorylation, establishing a positive feedback loop. E2F further promotes the transcription of S-phase genes. Thus, CyclinD/Cdk4/6 and CyclinE/Cdk2 together regulate S-phase entry via phosphorylating pRb, which controls pRb binding to E2F

CyclinE1/CDK3 (complex: CCNE1, CDK3) up-regulates G1/S_transition (phenotype) (indirect).
  Evidence (PMID 37104883): Among them, CDK3 is critically important because it triggers the transitions of G0 to G1 and G1 to S phase through binding to cyclin C and cyclin E1, respectively.

E2F1 (Transcription factor E2F1) up-regulates G1/S_transition (phenotype) (indirect).
  Evidence (PMID 21524151; Homo sapiens): In its hypophosphorylated state, pRb binds transcription factors of the E2F family which are required for cell cycle progression. As the level of CyclinD/Cdk4/6 complexes increases, pRb becomes phosphorylated and progression through G1 occurs. At a critical level of phosphorylation, E2F is released from pRb. This activates the transcription of CyclinE which complexes with Cdk2 to fully release pRb repression by further phosphorylation, establishing a positive feedback loop. E2F further promotes the transcription of S-phase genes. Thus, CyclinD/Cdk4/6 and CyclinE/Cdk2 together regulate S-phase entry via phosphorylating pRb, which controls pRb binding to E2F

RB1 (Retinoblastoma-associated protein) down-regulates G1/S_transition (phenotype) (indirect).
  Evidence (PMID 21524151; Homo sapiens): In its hypophosphorylated state, pRb binds transcription factors of the E2F family which are required for cell cycle progression. As the level of CyclinD/Cdk4/6 complexes increases, pRb becomes phosphorylated and progression through G1 occurs. At a critical level of phosphorylation, E2F is released from pRb. This activates the transcription of CyclinE which complexes with Cdk2 to fully release pRb repression by further phosphorylation, establishing a positive feedback loop. E2F further promotes the transcription of S-phase genes. Thus, CyclinD/Cdk4/6 and CyclinE/Cdk2 together regulate S-phase entry via phosphorylating pRb, which controls pRb binding to E2F

RIF1 (Telomere-associated protein RIF1) down-regulates G1/S_transition (phenotype) (indirect).
  Evidence (PMID 15342490; Homo sapiens): This result would suggest that Rif1 acts in an intra-S-phase checkpoint pathway that is separate from the Nbs1 pathway. Although a role for human Rif1 at telomeres is not excluded, our data show that the primary function of Rif1 is in the DNA-damage response. Rif1 localizes to DSBs in an ATM- and 53BP1-dependent manner and functions in the intra-S-phase checkpoint that serves to slow down DNA synthesis when DNA damage has occurred.